Leukotriene C4 biosynthesis in Cavia porcellus (Guinea pig)

Class: Lipid metabolism

Member: Leukotriene C4 synthase, gene LTC4S, UniProt A6XA80, EC 4.4.1.20, 2.5.1.-
  leukotriene A4 + glutathione => leukotriene C4 [RHEA:17617]
  (13S,14S)-epoxy-(4Z,7Z,9E,11E,16Z,19Z)-docosahexaenoate + glutathione => (13R)-S-glutathionyl-(14S)-hydroxy-(4Z,7Z,9E,11E,16Z,19Z)-docosahexaenoate [RHEA:53508]
  Regulation: Inhibited by MK886.
  Location: Nucleus outer membrane; Multi-pass membrane protein. Endoplasmic reticulum membrane; Multi-pass membrane protein. Nucleus membrane; Multi-pass membrane protein
  Evidence for the pathway: by similarity
